COASY (Homo sapiens): relations recorded in HumanCyc
The pairs below are inferred automatically from reactions and complexes. Any citations are for those, not for the pair itself.

COASY catalyses a step that precedes the step catalysed by AACS [PMID 7061490, 10843999, 11923312, 11994049, 12623130, 14514684 and 2 more]; ABHD14B [PMID 11923312, 31478652]; ACAA1 [PMID 6766863, 11330072, 11923312]; ACAA2 [PMID 11923312, 12654921, 18371312, 20195903, 20490924]; ACAT1 [PMID 5725512, 11923312, 17371050]; ACAT2 [PMID 11923312, 15733928]; ACLY [PMID 1371749, 2295639, 11923312, 11994049, 14514684, 22102020 and 6 more]; ACSBG1 [PMID 10954726, 11923312, 11994049, 12975357, 14514684, 16371355]; ACSBG2 [PMID 10954726, 11923312, 11994049, 12975357, 14514684, 16371355 and 2 more]; ACSF3 [PMID 11923312, 21846720]; ACSL1 [PMID 1531127, 10548543, 11923312, 11994049, 14514684, 15292367 and 2 more]; ACSL3 [PMID 1531127, 10548543, 11889465, 11923312, 11994049, 12525535 and 6 more]; ACSL6 [PMID 10548543, 11923312, 11994049, 14514684, 15655248, 17379924 and 1 more]; ACSM1 [PMID 10434065, 11470804, 11923312]; ACSM3 [PMID 11923312]; ACSM4 [PMID 11923312]; ACSM5 [PMID 11923312]; ACSM6 [PMID 11923312]; ACSS1 [PMID 11923312]; ACSS2 [PMID 10843999, 11923312, 11994049, 12623130, 14514684]; ACSS3 [PMID 11923312]; ALDH1B1 [PMID 11923312]; ALDH3A1 [PMID 6884990, 11579996, 11923312, 11946484, 12810727]; ALDH3B1 [PMID 6884990, 11579996, 11923312, 11946484, 12810727]; ALDH3B2 [PMID 6884990, 11579996, 11923312, 11946484, 12810727].
COASY catalyses a step that precedes the step catalysed by ALDH6A1 [PMID 1527093, 10947204, 11923312]; BCKDHA [PMID 2365818, 3718468, 9621512, 11923312]; BCKDHB [PMID 2365818, 3718468, 9621512, 11923312]; CPT1A [PMID 44, 3955080, 7551818, 7977144, 8214594, 8491807 and 30 more]; CPT1B [PMID 44, 3955080, 7551818, 7977144, 8214594, 8491807 and 30 more]; CPT1C [PMID 44, 3955080, 7551818, 7977144, 8214594, 8491807 and 29 more]; CPT2 [PMID 44, 1528846, 3955080, 7551818, 7977144, 8214594 and 30 more]; DBT [PMID 2365818, 3718468, 9621512, 11923312]; DHTKD1 [PMID 11923312, 23141293]; DLD [PMID 2365818, 3718468, 9621512, 11923312]; HADHB [PMID 7639525, 11923312]; SCP2 [PMID 10706581, 11923312]; SLC27A2 [PMID 10198260, 10479480, 10749848, 11591435, 11923312, 11980911 and 8 more]; SLC27A4 [PMID 9, 2009, 10518211, 11923312, 12856180, 15653672 and 5 more]; SLC27A5 [PMID 10479480, 10749848, 11923312, 11980911, 11994049, 14514684 and 4 more].